SynGO synapse annotation of Dclk1
GO-CAM causal activity model. Organism: Mus musculus.
Rationale: Figure 1i-j: immunofluorescence staining for endogenous PSD95 (DLG4) and overexpressed GFP-DCLK1 in cultured hippocampal neurons showed DCLK1 localization to dendrites and dendritic spines. Figure 4: excitatory postsynaptic development is negatively regulated by (long form) DCLK1. Overexpression of GFP-DCLK1 reduced spine density and mushroom-spine numbers. shRNA knockdown of DCLK1 increased spine density, volume and mushroom-spine numbers.. Experimental description: Mice were used throughout the study; knockouts, shRNA and GFP contructs. "Golgi staining of the hippocampal CA1 area prepared from wild-type or DCLK1-/- mice" "The cDNA of mouse wild-type DCLK1 sequence was amplified by PCR and inserted into pEGFP-N1 (Clontech) to generate DCLK1-GFP" RNAi: "The RNAi-targeting sequence for DCLK1 (5'-GGTTCGATTCTACAGA AAT-3') was as previously reported17. The targeting sequence for DCLK2 (5'-GCAGGTTACTTGTCTGCAAGA-3') was designed ab initio and its effect was confirmed by co-transfection with DCLK2-GFP. These oligonucleotides were ligated into the shRNA expression vector (pSilencer 2.0-U6; Invitrogen) and transfected into cells using the Effectene transfection reagent (Qiagen). Stealth RNAi Negative Control Duplexes (Invitrogen) were used as control shRNAs. The sequence for a resistant form of DCLK1 was designed by introducing three-point mutations into the original sequences (5'-GGTCCGATTTTACAGG AAT-3')."

Annotated activities:
1. activity of Dclk1 [RNAi, cell-based assay, confocal microscopy, over expression analysis: PMID 23385585]
   part of: regulation of postsynapse assembly (occurs in glutamatergic synapse (part of hippocampal formation)) [PMID 23385585]

Gene products: Dclk1